Organism: Sulfurihydrogenibium sp. (strain YO3AOP1)

Sub-pathway: beta-alanine from L-aspartate
Step 1 of 1: Aspartate 1-decarboxylase, gene panD (SYO3AOP1_0410), UniProt B2V7Y0, EC 4.1.1.11
  L-aspartate + H(+) = beta-alanine + CO2 [RHEA:19497]
  Cofactors: pyruvate
  Location: Cytoplasm
  Evidence for the pathway: by sequence model

Sub-pathway: (R)-pantothenate from (R)-pantoate and beta-alanine
Step 1 of 1: Pantothenate synthetase, gene panC (SYO3AOP1_1524), UniProt B2V652, EC 6.3.2.1
  (R)-pantoate + beta-alanine + ATP = (R)-pantothenate + AMP + diphosphate + H(+) [RHEA:10912]
  Location: Cytoplasm
  Evidence for the pathway: by sequence model

Pathway: (R)-pantothenate biosynthesis (cofactor biosynthesis) in Sulfurihydrogenibium sp. (strain YO3AOP1).
